thiazole component of thiamine diphosphate biosynthesis I (MetaCyc pathway; reactions matched in BKMS-react)

1. pyruvate + D-glyceraldehyde 3-phosphate = 1-deoxy-D-xylulose 5-phosphate + CO2
   enzyme: 1-deoxy-D-xylulose-5-phosphate synthase (EC 2.2.1.7) [Escherichia coli K-12 dxs; Arabidopsis thaliana DXS; Bacillus subtilis subsp. subtilis str. 168 dxs]
   note: natural substrates
   ids: KEGG R05636; MetaCyc DXS-RXN; SABIO-RK 5234; BRENDA BR37092,BS260856
2. ATP + [ThiS] = diphosphate + adenylyl-[ThiS]
   enzyme: sulfur carrier protein ThiS adenylyltransferase (EC 2.7.7.73) [Escherichia coli K-12 thiF; Bacillus subtilis subsp. subtilis str. 168 thiF]
   note: natural substrates, protein
   ids: MetaCyc RXN-9789; BRENDA BR49425
3. L-tyrosine + S-adenosyl-L-methionine + NADPH = 2-iminoacetate + 4-methylphenol + 5'-deoxyadenosine + L-methionine + NADP+ + H+
   enzyme: 2-iminoacetate synthase (EC 4.1.99.19) [Escherichia coli K-12 thiH]
   note: natural substrates
   ids: MetaCyc RXN-11319; BRENDA BR49775
4. L-cysteine + [ThiI sulfur-carrier protein]-L-cysteine = L-alanine + [ThiI sulfur-carrier protein]-S-sulfanyl-L-cysteine
   enzyme: cysteine desulfurase (EC 2.8.1.7) [Homo sapiens NFS1; Mus musculus Nfs1; Saccharomyces cerevisiae S288C NFS1; Escherichia coli K-12 csdA, iscS, sufS; Arabidopsis thaliana NFS2, NIFS1; Bacillus subtilis subsp. subtilis str. 168 iscS1, iscS2, nifS, sufS]
   note: natural substrates, protein
   ids: MetaCyc RXN-9787
5. [ThiI sulfur-carrier protein]-S-sulfanyl-L-cysteine + carboxy-adenylated-[ThiS sulfur-carrier protein] + reduced ferredoxin [iron-sulfur] cluster = thiocarboxylated-[ThiS sulfur-carrier protein] + [ThiI sulfur-carrier protein]-L-cysteine + AMP + oxidized ferredoxin [iron-sulfur] cluster
   enzyme:  (EC 2.8.1)
   note: natural substrates, generic, protein
   ids: MetaCyc RXN-9788
6. 1-deoxy-D-xylulose 5-phosphate + 2-iminoacetate + thiocarboxylated-[ThiS sulfur-carrier protein] = 2-[(2R,5Z)-2-carboxy-4-methylthiazol-5(2H)-ylidene]ethyl phosphate + H2O + [ThiS sulfur-carrier protein]
   enzyme: thiazole synthase (EC 2.8.1.10) [Escherichia coli K-12 thiG; Bacillus subtilis subsp. subtilis str. 168 thiG]
   note: natural substrates, protein
   ids: MetaCyc THIAZOLSYN2-RXN
Gene names in square brackets are Swiss-Prot proteins with that EC number.